MNXR184767: reaction in the MetaNetX namespace

Reaction: a reduced two electron carrier (MNXM36) + urolithin E (MNXM818760) = urolithin M7 (MNXM818755) + Acceptor (MNXM8975) + H2O (WATER)
Not balanced or not checked.

The same reaction in each source database:
- MetaCyc RXN-19221: urolithin E + a reduced two electron carrier => urolithin M7 + H2O + an oxidized electron carrier
- ModelSEED rxn42722: Donor-H2 + urolithin E = H2O + Acceptor + urolithin M7
